ESCO2: pathway-derived functional interactions
Reactome functional interaction network. Organism: Homo sapiens.

ESCO2 acts on [catalysis] PDS5A, PDS5B, RAD21, SMC1A, SMC3, STAG1, STAG2, WAPL.